Flux map for accession 3231 (13C-MFA)
Integration of a constraint-based metabolic model of Brassica napus developing seeds with 13C-metabolic flux analysis. Jordan O. Hay, et al. Front Plant Sci. 2014;5:724. PMC4271587, Figure 3

Flux map for accession 3231 (13C-MFA). Flux distribution map showing glycolysis, pentosephosphate pathway, the TCA cycle and biosynthetic effluxes into protein, lipid and free soluble metabolites for accession 3231. Arrow thickness indicates carbon flux. Significant higher (lower) values in accession 3170 are marked in blue (red). Gray arrows: high statistical uncertainty (SD > 50% of flux value). Abbreviations: Metabolites (subscripts “p,” chloroplast; “c,” cytosol): AcCoA, acetyl-Coenzyme A; aKIV, 2-keto-isovalerate; C1, 5,10-methylene- or 5-formyl -tetrahydrofolate; Cit, citrate; GOX, glyoxylate; Hex, hexose, representing free hexoses and sucrose; HP, hexose phosphate; Icit, isocitrate; KG, ketoglutarate; OAA, lumped pool of subcellular pools of oxaloacetate and malate; PEP, phosphoenol pyruvate; PGA, 3-phospho glycerate; Pyr, pyruvate; RP, ribose 5-phosphate; RuP, Ribulose 5-phosphate; Succ, succinate; TP, triose phosphate (dihydroxyacetone phosphate, glyceraldehyde 3-phosphate); XP, xylulose 5-phosphate. Reactions: vACL, ATP:citrate lyase; vCS, citrate synthase; vFM, fumarase, malate dehydrogenase; vICDH, isocitrate dehydrogenase; vPDH_p, plastidic pyruvate dehydrogenase; vPK_p, plastidic pyruvate kinase; vRub_p, ribulose bisphosphate carboxylase.

Automatic matches of the figure's words to Homo sapiens gene names (unchecked): HP, MAL, CIT
